PD116740 (cpd09154) in ModelSEED biochemistry

formula C20H16O7, charge 0, mass 368.0; SMILES COc1cccc2c1C(=O)C1=C(C2=O)c2c(O)cc(CO)cc2[C@@H](O)[C@@H]1O; InChIKey ZJSLMQLVFYXGOW-UYAOXDASSA-N

KEGG C12401; MetaCyc CPD-12948

Formed in:
- 19-Hydroxy-8-O-methyltetrangulol => PD116740 (rxn04490)
- H2O [inside] + ATP [inside] + PD116740 [inside] => ADP [inside] + Phosphate [inside] + H+ [inside] + PD116740 [outside] (rxn18721, EC 3.6.3.44)